F3 (Homo sapiens): relations recorded in PhosphoSitePlus

F3 has its phosphorylation controlled by MAPK14 [PMID 12920028, 15039423, 15098027, 15630487, 18297283, 20076769 and 7 more]; PRKCA [PMID 12920028, 15039423, 15098027, 15630487, 18297283, 20076769 and 7 more].